Diglucosyl-diacylglycerol biosynthesis in Bacillus cereus (strain ATCC 14579 / DSM 31 / CCUG 7414 / JCM 2152 / NBRC 15305 / NCIMB 9373 / NCTC 2599 / NRRL B-3711)

Class: Glycolipid metabolism

Member: Processive diacylglycerol beta-glucosyltransferase, gene ugtP (BC_0493), UniProt Q81IA1, EC 2.4.1.315
  a 1,2-diacyl-3-O-(beta-D-glucopyranosyl)-sn-glycerol + UDP-alpha-D-glucose = a 1,2-diacyl-3-O-(beta-D-Glc-(1->6)-beta-D-Glc)-sn-glycerol + UDP + H(+) [RHEA:39031]
  a 1,2-diacyl-3-O-(beta-D-Glc-(1->6)-beta-D-Glc)-sn-glycerol + UDP-alpha-D-glucose = a 1,2-diacyl-3-O-(beta-D-Glc-(1->6)-beta-D-Glc-(1->6)-beta-D-Glc)-sn-glycerol + UDP + H(+) [RHEA:39027]
  a 1,2-diacyl-sn-glycerol + UDP-alpha-D-glucose = a 1,2-diacyl-3-O-(beta-D-glucopyranosyl)-sn-glycerol + UDP + H(+) [RHEA:17285]
  Location: Cell membrane
  Evidence for the pathway: by sequence model
